YOL103W-A (SGD:S000007349)
GO-CAM causal activity model. Organism: Saccharomyces cerevisiae S288C.

Annotated activities:
- YOL103W-A has RNA binding [sequence similarity: PMID 9582191]
- YOL103W-A acts in retrotransposition [sequence similarity: PMID 9582191]
Other statements:
- YOL103W-A (located in retrotransposon nucleocapsid) [sequence similarity: PMID 9582191]